Pathway figure: Proposed model for Eiger signaling in Drosophila
Paper: A Genetic Screen Targeting the Tumor Necrosis Factor/Eiger Signaling Pathway: Identification of Drosophila TAB2 as a Functionally Conserved Component. Peter Geuking, et al. Genetics. 2005 Dec;171(4):1683-1694. PMC1456095, F6
Candidate Drosophila melanogaster genes, from OCR of the figure and alias matching: msn, Tak1, hep, bsk

Caption: Proposed model for Eiger signaling in Drosophila. Following the binding of Eiger to Wengen a signaling complex consisting of Msn-dTRAF1-dTAB2-dTAK1 is stabilized, which allows the phosphorylation and activation of dTAK1 by Msn. Subsequently dTAK1 activates the core JNKK-JNK module, consisting of the Drosophila homologs Hep and Bsk.
